Pathway figure: Lipids regulate apoptotic signaling in the cells
Paper: Lipid Metabolism, Apoptosis and Cancer Therapy. Chunfa Huang, et al. Int J Mol Sci. 2015 Jan;16(1):924-949. PMC4307283, F4
Possible Homo sapiens genes, matched automatically to the figure's text: CASP9, CASP4, CASP5, CASP3, CASP14, CASP6, CASP10, CASP1, CASP8
Possible Mus musculus genes, matched automatically to the figure's text: fa, Paf, Casp12, Casp7, Casp14, Casp1, Casp8

Caption: Lipids regulate apoptotic signaling in the cells. Phosphatidic acid (PA) and cholesterol can modulate mitochondrial membrane permeability and triggers apoptosis via the lysosomal-mitochondrial pathway; and the bioactive lipid molecules, such as platelet-activating factor (PAF), fatty acids (FA), lysophosphatidylcholine (LPC), lipopolysaccharide (LPS), 7-ketocholesterol, ceramide, vitamin D3, cardiolipin, and triacylglycerol, can induce apoptotic signaling pathways by activating different caspases. The released cytochrome c in mitochondrial pathway interacts with Apaf-1 and pro-caspase-9 to form a caspase (Casp) activation complex, the apoptosome, or caspase activation can cleave Bid (a pro-apoptotic member of the Bcl-2 family) to form the truncated Bid (tBid) which translocates to the mitochondria and results in the release of cytochrome c.
